Curated chemical-gene interactions, Comparative Toxicogenomics Database
Organism: Crotalus adamanteus

Effects on cell and tissue processes:
- [oxovanadium IV binds to the compound] which affects regulation of phosphodiesterase I activity (PMID 19912066)
- [[oxovanadium IV binds to the compound] which affects regulation of phosphodiesterase I activity] which results in decreased activity of Crotalid Venoms (PMID 19912066)

Compound: Hydrazines (MeSH D006834)
